Cocaine
Homo sapiens, Comparative Toxicogenomics Database, MeSH D003042

Cocaine results in decreased expression of mRNA:
- ARHGAP29, ATP5MC3, ATXN3, CAPZB, CASP4, CCZ1, CDH1, CDH17, CES2, CLTB, COX6C, CTNND2, CYC1, CYP51A1, DYNC1I1, ENO2, FGF2, FOSL1, GAD1, GAP43, GJB2, GNAO1, GNB1, GPM6A, GPM6B, GSN, HIF1A, IRF9, KCNJ6, LDB2, MAP1B, MAP2K1, MAPK10, MDH1, NEFL, NEFM, NSF, PCSK2, PLP1, PLPP2, PPP1CA, PPP2CA, PPP2CB, PRKCB, PTK2, PTN, PTPRA, RPSA, SEPTIN4, SGCB, SOD1, SSR4, TAGLN3, TUBA3C, TUBA4A, UCHL1, YWHAH (PMID 12629581)
- AIF1L, AK1, AP2S1, CHURC1, CRYAB, CRYBB2, DEAF1, DNPH1, EEF1G, HPCAL1, LPAR1, MBP, MOP, NDRG2, NTRK2, NUCKS1, OSBPL1A, PCSK1N, PPP2R2C, RPS10, RPS9, SPTBN1, TOB1, TP53INP2, UBE2M (PMID 15009677)
- CCKBR, CCN2, CD44, CLIC1, CSRP2, CTNNBIP1, DDX41, DRD2, EGFR, EPHB4, INHA, MEF2D, PAK6, PIM1, PTPRB, SEMA6A, SHANK2, SLC22A14, SLC9A2, SPG7 (PMID 18000554)
- ACTG2, EZR, TUBA3D, TUBA8 (PMID 20948987)
- CYP2C8, CYP2C9, NR1I3, NR3C1 (PMID 16188404)
- EIF5A, ENHO, PDE4DIP, SLC25A23 (PMID 16710320)
- CALM1, CALM2, CAMK2B (PMID 17205118)
- CLDN11, TF (PMID 18357522)
- CCNA2 (PMID 18593214)
- PENK (PMID 15814102)
- PRMT6 (PMID 27506785)
- SLC6A3 (PMID 10581411)

Cocaine results in increased expression of mRNA:
- AIFM1, CLIP1, DPF2, FLRT3, HCN2, ITGB6, KRIT1, LAMB1, LIN7C, LEMD3, MARCHF7, NFE2L1, NFYB, OPHN1, PCDH8, PCDHA2, PCDHGA1, PDCD7, PPFIBP1, PPID, RYBP, SGCB, SGK3, SLC35A3, SYT11, TIPRL (PMID 18000554)
- ACTN2, APP, CARTPT, CNKSR2, CUL4B, EIF5A, ENPP5, EYA1, GEM, HSPA5, ITGB1BP1, KL, MAL2, NEDD4L, NETO2, PDYN, PMEPA1, PSME4, SLC25A37, TFRC, UGCG (PMID 15009677)
- MAPK3, PAX8, PFN1, SLC10A1, ST3GAL6, TFAP4, UBE2I (PMID 12629581)
- APOL2, FDFT1, GCC1, SCARB1, SEMA3B (PMID 17205118)
- BAX, IL1B, TNFRSF14, YWHAE (PMID 20948987)
- FAM153A, FAS, NPIPB3, PREPL (PMID 16710320)
- SNCA (PMID 12684441)

Cocaine results in increased expression of protein:
- DSP, ENO2, PPFIA3 (PMID 17075605)
- FOSB, GFAP, JUN (PMID 15814102)
- GRIA2, GRIA3, GRIN1 (PMID 16363995)
- CASP3, CASP9 (PMID 16686379)
- CCR5, CXCR4 (PMID 16204638)
- PCDH8, RECK (PMID 18000554)
- PF4, PPBP (PMID 10814631)
- APCS (PMID 12714198)
- CRP (PMID 11988210)
- EDN1 (PMID 11948058)
- EDNRA (PMID 18813882)
- FOS (PMID 12112414)
- IL10 (PMID 9787120)
- NPPA (PMID 11377647)
- PDYN (PMID 18538358)
- PRL (PMID 15064918)
- SLC6A2 (PMID 15763139)
- SLC6A3 (PMID 16110277)
- SLC6A4 (PMID 11207425)
- SNCA (PMID 12684441)
- VWF (PMID 10493323)

Cocaine results in decreased expression of protein:
- ATP5F1B, PRDX2, PVALB (PMID 17075605)
- CYP2C8, CYP2C9 (PMID 16188404)
- FOSL2, JUND (PMID 15814102)
- IL6, TNF (PMID 17068203)
- NR4A2, PITX3 (PMID 15094491)
- CCN2 (PMID 18000554)
- DRD2 (PMID 11126397)
- DRD3 (PMID 19723785)
- IFNG (PMID 9787120)
- INS (PMID 18346162)
- MBP (PMID 15009677)
- NGF (PMID 17715210)
- NOS3 (PMID 18813882)
- PRL (PMID 15833589)
- SLC18A2 (PMID 12505801)

Cocaine affects the expression of protein:
- ATP5F1A, DRP2, FAHD2A, FLNB, GSTO1, HSPD1, NDUFA10, NDUFS2, NME2, PEBP1, PRDX2, PRDX5, SNCA, TKT (PMID 19393250)
- JUNB (PMID 15814102)
- PRL (PMID 14512708)

Cocaine results in increased secretion of protein:
- CCL2, CCL3, CXCL10, CXCL8, TNF (PMID 10065903)
- LHB (PMID 12893845)
- POMC (PMID 11750770)
- TNNI3 (PMID 12359538)

Cocaine binds to protein:
- CES1 (PMID 9311626)
- SIGMAR1 (PMID 20956312)
- SLC6A3 (PMID 9372557)

Cocaine affects the secretion of protein:
- IFNG (PMID 9787120)
- PRL (PMID 2584360)

Cocaine results in decreased secretion of protein:
- IL10 (PMID 9787120)
- PRL (PMID 12893845)

Cocaine results in decreased activity of protein:
- SLC6A2 (PMID 11082428)
- SLC6A4 (PMID 18321529)

Cocaine affects the expression of mRNA:
- PLP1 (PMID 18357522)

Cocaine affects the localization of protein:
- SELP (PMID 10814631)

Interactions in context:
- ACE inhibits the reaction [Cocaine affects the abundance of Dinoprostone] (PMID 14738173)
- ACE inhibits the reaction [Cocaine affects the abundance of Epoprostenol] (PMID 14738173)
- ATP9B gene SNP affects the susceptibility to Cocaine (PMID 18438686)
- BCHE protein affects the hydrolysis of Cocaine (PMID 16275916, 18514178)
- BCHE protein affects the metabolism of Cocaine (PMID 18514640)
- BCHE protein modified form results in increased hydrolysis of Cocaine (PMID 18514178)
- BCHE protein mutant form affects the degradation of Cocaine (PMID 17989928)
- BCHE protein mutant form results in decreased metabolism of Cocaine (PMID 572161)
- BCHE protein mutant form results in decreased susceptibility to Cocaine (PMID 20971807, 22960160)
- BCHE protein mutant form results in increased hydrolysis of Cocaine (PMID 16275916, 20060817, 24582612)
- BCHE protein mutant form results in increased metabolism of Cocaine (PMID 20219449, 22917637, 27154495)
- [BCHE protein mutant form results in increased metabolism of Cocaine] which results in increased chemical synthesis of Benzoic Acid (PMID 30080993)
- [BCHE protein mutant form results in increased metabolism of Cocaine] which results in increased chemical synthesis of ecgonine methyl ester (PMID 30080993)
- BCHE protein results in increased metabolism of Cocaine (PMID 19067679, 22917637)
- BDNF mRNA results in decreased susceptibility to Cocaine (PMID 17194538)
- BDNF protein results in decreased susceptibility to Cocaine (PMID 17194538)
- CACNA1D polymorphism affects the susceptibility to Cocaine (PMID 28194001)
- CAMK4 promoter SNP results in increased susceptibility to Cocaine (PMID 19001277)
- CCSER1 gene SNP affects the susceptibility to Cocaine (PMID 18438686)
- CD81 protein results in increased susceptibility to Cocaine (PMID 15715673)
- CES1 protein results in increased hydrolysis of Cocaine (PMID 12679808, 12773168, 25445008)
- CES1 protein results in increased metabolism of [Cocaine co-treated with Ethanol] (PMID 12773168, 9311626)
- Cocaine inhibits the reaction [CES1 protein results in increased chemical synthesis of 6-O-monoacetylmorphine] (PMID 8930175)
- Cocaine inhibits the reaction [CES1 protein results in increased hydrolysis of 4-methylumbelliferyl acetate] (PMID 9311626)
- Cocaine inhibits the reaction [CES1 protein results in increased hydrolysis of Heroin] (PMID 8930175)
- CES2 protein results in increased hydrolysis of Cocaine (PMID 9169443)
- Cocaine inhibits the reaction [CES2 protein results in increased chemical synthesis of 6-O-monoacetylmorphine] (PMID 8930175)
- Cocaine inhibits the reaction [CES2 protein results in increased chemical synthesis of Morphine] (PMID 8930175)
- Cocaine inhibits the reaction [CES2 protein results in increased hydrolysis of 6-O-monoacetylmorphine] (PMID 8930175)
- Cocaine inhibits the reaction [CES2 protein results in increased hydrolysis of Heroin] (PMID 8930175)
- CHRNA5 gene polymorphism results in decreased susceptibility to Cocaine (PMID 18519132)
- Cocaine results in increased secretion of [CKB protein binds to CKM protein] (PMID 12359538)
- CNR1 gene polymorphism affects the susceptibility to Cocaine (PMID 16314880)
- CNR1 gene SNP affects the susceptibility to Cocaine (PMID 19052543)
- CNR1 polymorphism affects the susceptibility to Cocaine (PMID 9106242)
- COL21A1 gene SNP affects the susceptibility to Cocaine (PMID 18438686)
- DBH gene polymorphism results in increased susceptibility to Cocaine (PMID 10673769, 12555232)
- DNAH8 gene SNP affects the susceptibility to Cocaine (PMID 18438686)
- 1-propyl-5-(3-p-tolylisoxazol-5-yl)-1,2,3,6-tetrahydropyridine inhibits the reaction [Cocaine promotes the reaction [[SIGMAR1 protein binds to DRD1 protein] which results in increased phosphorylation of and results in increased activity of MAPK1 protein]] (PMID 20956312)
- 1-propyl-5-(3-p-tolylisoxazol-5-yl)-1,2,3,6-tetrahydropyridine inhibits the reaction [Cocaine promotes the reaction [[SIGMAR1 protein binds to DRD1 protein] which results in increased phosphorylation of and results in increased activity of MAPK3 protein]] (PMID 20956312)
- Cocaine affects the localization of [DRD1 protein binds to SIGMAR1 protein] (PMID 20956312)
- [Cocaine binds to SIGMAR1 protein] affects the folding of [SIGMAR1 protein binds to DRD1 protein] (PMID 20956312)
- Cocaine promotes the reaction [DRD1 protein binds to SIGMAR1 protein] (PMID 20956312)
- Cocaine promotes the reaction [[SIGMAR1 protein binds to DRD1 protein] which results in increased phosphorylation of and results in increased activity of MAPK1 protein] (PMID 20956312)
- Cocaine promotes the reaction [[SIGMAR1 protein binds to DRD1 protein] which results in increased phosphorylation of and results in increased activity of MAPK3 protein] (PMID 20956312)
- SCH 23390 inhibits the reaction [Cocaine promotes the reaction [[SIGMAR1 protein binds to DRD1 protein] which results in increased phosphorylation of and results in increased activity of MAPK1 protein]] (PMID 20956312)
- SCH 23390 inhibits the reaction [Cocaine promotes the reaction [[SIGMAR1 protein binds to DRD1 protein] which results in increased phosphorylation of and results in increased activity of MAPK3 protein]] (PMID 20956312)
- Cocaine affects the reaction [Raclopride binds to DRD2] (PMID 15010698)
- DRD2 polymorphism results in increased susceptibility to Cocaine (PMID 17671965)
- DRD3 affects the susceptibility to Cocaine (PMID 10523822)
- DRD4 polymorphism results in increased susceptibility to Cocaine (PMID 17671965)
- Cocaine affects the reaction [Antibodies, Antineutrophil Cytoplasmic binds to ELANE protein] (PMID 18438818)
- [Cocaine affects the reaction [Antibodies, Antineutrophil Cytoplasmic binds to ELANE protein]] which results in decreased activity of ELANE protein (PMID 18438818)
- [Cocaine co-treated with SLC6A3 protein] results in increased expression of FOS protein (PMID 12112414)
- Cocaine inhibits the reaction [[Dopamine co-treated with SLC6A3 protein] results in increased expression of FOS mRNA] (PMID 12112414)
- Cocaine inhibits the reaction [[Dopamine co-treated with SLC6A3 protein] results in increased expression of FOS protein] (PMID 12112414)
- Cocaine promotes the reaction [JUN protein binds to FOSL2 protein] (PMID 15814102)
- 1-(3-chlorophenyl)piperazine promotes the reaction [Cocaine results in decreased activity of [GABRA1 protein binds to GABRB2 protein binds to GABRG2 protein]] (PMID 23266428)
- 3,4-Methylenedioxyamphetamine promotes the reaction [Cocaine results in decreased activity of [GABRA1 protein binds to GABRB2 protein binds to GABRG2 protein]] (PMID 23266428)
- Cocaine promotes the reaction [1-(3-chlorophenyl)piperazine results in decreased activity of [GABRA1 protein binds to GABRB2 protein binds to GABRG2 protein]] (PMID 23266428)
- Cocaine promotes the reaction [3,4-Methylenedioxyamphetamine results in decreased activity of [GABRA1 protein binds to GABRB2 protein binds to GABRG2 protein]] (PMID 23266428)
- Cocaine results in decreased activity of [GABRA1 protein binds to GABRB2 protein binds to GABRG2 protein] (PMID 23266428)
- Cocaine inhibits the reaction [4-hydroxybutyric acid results in increased secretion of GH1 protein] (PMID 10657535)
- Cocaine inhibits the reaction [Sodium Oxybate results in increased expression of GH1 protein] (PMID 9413023)
- GSTP1 polymorphism affects the susceptibility to Cocaine (PMID 16272961)
- HOMER1 polymorphism results in increased susceptibility to Cocaine (PMID 16314758)
- ICE2 gene SNP affects the susceptibility to Cocaine (PMID 18438686)
- [Cocaine co-treated with Heroin] results in increased expression of IFNG protein (PMID 16766138)
- [Cocaine co-treated with Heroin] results in increased expression of IL10 protein (PMID 16766138)
- [Cocaine co-treated with Heroin] results in increased expression of IL2 protein (PMID 16766138)
- [Cocaine co-treated with Heroin] results in increased expression of IL4 protein (PMID 16766138)
- KLHL5 gene SNP affects the susceptibility to Cocaine (PMID 18438686)
- LRRC7 gene SNP affects the susceptibility to Cocaine (PMID 18438686)
- MANEA gene SNP affects the susceptibility to Cocaine (PMID 18438686)
- MECP2 mRNA inhibits the reaction [Cocaine results in increased expression of MIR132 protein] (PMID 20711185)
- MECP2 mRNA inhibits the reaction [Cocaine results in increased expression of MIR212 protein] (PMID 20711185)
- Cocaine results in decreased expression of and results in decreased activity of MMP9 protein (PMID 18000554)
- Cocaine affects the reaction [carfentanil binds to OPRM1 protein] (PMID 15953495)
- OPRM1 gene SNP results in increased susceptibility to Cocaine (PMID 12815747)
- PDYN gene SNP affects the susceptibility to Cocaine (PMID 18923396)
- PDYN promoter polymorphism results in decreased susceptibility to Cocaine (PMID 11992566)
- PDYN promoter polymorphism results in increased susceptibility to Cocaine (PMID 16184603)
- Cocaine affects the reaction [Fenfluramine results in increased expression of PRL protein] (PMID 10349036)
- Cocaine inhibits the reaction [1-(3-chlorophenyl)piperazine results in increased expression of PRL protein] (PMID 16418827)
- PRMT6 protein affects the susceptibility to Cocaine (PMID 27506785)
- PRMT6 protein inhibits the reaction [Cocaine results in increased expression of SRCIN1 protein] (PMID 27506785)
- Cocaine affects the reaction [Antibodies, Antineutrophil Cytoplasmic binds to PRTN3 protein] (PMID 18438818)
- Cocaine inhibits the reaction [SLC6A2 protein results in increased import of Biogenic Monoamines analog] (PMID 28506818)
- Cocaine inhibits the reaction [SLC6A2 protein results in increased import of Fluorescent Dyes] (PMID 28506818)
- Butyrates inhibits the reaction [Cocaine inhibits the reaction [SLC6A3 protein results in increased uptake of Dopamine]] (PMID 17250655)
- Cocaine inhibits the reaction [Dopamine results in increased activity of SLC6A3 protein] (PMID 33785354)
- Cocaine inhibits the reaction [Melitten results in increased localization of SLC6A3 protein] (PMID 20969853, 22683840)
- Cocaine inhibits the reaction [SLC6A3 protein results in increased import of Biogenic Monoamines analog] (PMID 28506818)
- Cocaine inhibits the reaction [SLC6A3 protein results in increased import of Fluorescent Dyes] (PMID 28506818)
- Cocaine inhibits the reaction [SLC6A3 protein results in increased transport of phenethylamine] (PMID 15764732)
- Cocaine inhibits the reaction [SLC6A3 protein results in increased uptake of 4-(4-(dimethylamino)phenyl)-1-methylpyridinium] (PMID 33785354)
- Cocaine inhibits the reaction [SLC6A3 protein results in increased uptake of Dopamine] (PMID 17250655, 31009648)
- Cocaine promotes the reaction [(1R-(exo,exo))-3-(4-fluorophenyl)-8-methyl-8- azabicyclo(3.2.1)octane-2-carboxylic acid, methyl ester binds to SLC6A3 protein] (PMID 12064476, 16110277)
- SLC6A3 gene polymorphism results in increased susceptibility to Cocaine (PMID 8825631)
- SLC6A3 protein polymorphism affects the susceptibility to Cocaine (PMID 31009648)
- [SLC6A3 protein polymorphism affects the susceptibility to Cocaine] which affects the uptake of Dopamine (PMID 31009648)
- Cocaine binds to and results in decreased activity of SLC6A4 protein (PMID 16272152)
- Cocaine inhibits the reaction [Serotonin results in increased activity of SLC6A4 protein] (PMID 33785354)
- Cocaine inhibits the reaction [SLC6A4 protein results in increased import of Biogenic Monoamines analog] (PMID 28506818)
- Cocaine inhibits the reaction [SLC6A4 protein results in increased import of Fluorescent Dyes] (PMID 28506818)
- Cocaine inhibits the reaction [SLC6A4 protein results in increased uptake of 4-(4-(dimethylamino)phenyl)-1-methylpyridinium] (PMID 33785354)
- SYT13 gene SNP affects the susceptibility to Cocaine (PMID 18438686)
- TACR3 SNP results in increased susceptibility to Cocaine (PMID 18422838)
- TENM3 gene SNP affects the susceptibility to Cocaine (PMID 18438686)
- [Cocaine co-treated with Heroin] results in increased expression of TNF protein (PMID 16766138)
- TYK2 gene SNP affects the susceptibility to Cocaine (PMID 18438686)

Effects on cell and tissue processes:
- Cocaine results in increased apoptotic DNA fragmentation, in Coronary Vessels, Endothelial Cells, Cells, Cultured (PMID 10774788)
- acetyl-aspartyl-glutamyl-valyl-aspartal inhibits the reaction [Cocaine results in increased apoptotic process], in Coronary Vessels, Endothelial Cells, Cells, Cultured (PMID 10774788)
- benzyloxycarbonyl-leucyl-glutamyl-histidyl-aspartic acid fluoromethyl ketone inhibits the reaction [Cocaine results in increased apoptotic process], in Coronary Vessels, Endothelial Cells, Cells, Cultured (PMID 10774788)
- Cocaine results in increased apoptotic process, in Brain, Endothelial Cells (PMID 10065903)
- Cocaine results in increased apoptotic process, in Monocytes (PMID 10065903)
- Cocaine results in increased apoptotic process, in Coronary Vessels, Endothelial Cells, Cells, Cultured (PMID 10774788)
- Cyclosporine inhibits the reaction [Cocaine results in increased apoptotic process], in Coronary Vessels, Endothelial Cells, Cells, Cultured (PMID 10774788)
- Naloxone inhibits the reaction [Cocaine results in increased apoptotic process], in Coronary Vessels, Endothelial Cells, Cells, Cultured (PMID 10774788)
- Nifedipine inhibits the reaction [Cocaine results in increased apoptotic process], in Coronary Vessels, Endothelial Cells, Cells, Cultured (PMID 10774788)
- Cocaine results in increased cell death, in Neurons, Stem Cells (PMID 16956698)
- Cocaine results in increased cell population proliferation, in Plasma Cells, B-Lymphocytes, Cell Line, Tumor (PMID 7782154)
- Cocaine results in decreased dopamine uptake, in Mesencephalon, Neural Stem Cells, Cell Line, Intracellular Space (PMID 33269408)
- Cocaine results in increased locomotion involved in locomotory behavior (PMID 27506785)
- PRMT6 protein promotes the reaction [Cocaine results in increased locomotion involved in locomotory behavior], in Nucleus Accumbens (PMID 27506785)
- [Cocaine results in increased negative regulation of prolactin secretion] which results in decreased secretion of PRL protein, in Plasma (PMID 12893845)
- [Cocaine results in increased positive regulation of luteinizing hormone secretion] which results in increased secretion of LHB protein, in Plasma (PMID 12893845)
- Cocaine affects regulation of blood pressure, in Cardiovascular System (PMID 19303723, 7870911)
- Cocaine promotes the reaction [Desipramine results in increased regulation of blood pressure], in Cardiovascular System (PMID 7796714)
- Cocaine results in increased regulation of blood pressure, in Blood Vessels (PMID 11981223, 1646895, 1745709)
- Cocaine results in increased regulation of blood pressure, in Cardiovascular System (PMID 10672977, 10780258, 12755456)
- Dexamethasone affects the reaction [Cocaine results in increased regulation of blood pressure], in Cardiovascular System (PMID 10780258)
- Isradipine inhibits the reaction [Cocaine results in increased regulation of blood pressure], in Cardiovascular System (PMID 12957222)
- Labetalol inhibits the reaction [Cocaine results in increased regulation of blood pressure], in Cardiovascular System (PMID 10672977)
- Mazindol promotes the reaction [Cocaine results in increased regulation of blood pressure], in Cardiovascular System (PMID 8229755)
- [Naltrexone co-treated with Isradipine] inhibits the reaction [Cocaine results in increased regulation of blood pressure], in Cardiovascular System (PMID 12957222)
- Cocaine affects regulation of heart rate, in Cardiovascular System (PMID 11442576, 4028628)
- Cocaine promotes the reaction [CRH protein results in increased regulation of heart rate], in Cardiovascular System (PMID 19349312)
- Cocaine promotes the reaction [Desipramine results in increased regulation of heart rate], in Heart (PMID 7796714)
- Cocaine promotes the reaction [Dronabinol results in increased regulation of heart rate], in Cardiovascular System (PMID 2829241)
- Cocaine results in increased regulation of heart rate, in Heart (PMID 10672977, 11981223, 1745709)
- Cocaine results in increased regulation of heart rate, in Cardiovascular System (PMID 10780258, 12755456, 1607544)
- Dexamethasone promotes the reaction [Cocaine results in increased regulation of heart rate], in Cardiovascular System (PMID 10780258)
- Dronabinol promotes the reaction [Cocaine results in increased regulation of heart rate], in Cardiovascular System (PMID 2829241)
- Ethanol promotes the reaction [Cocaine results in increased regulation of heart rate], in Heart (PMID 7796714)
- Labetalol inhibits the reaction [Cocaine results in increased regulation of heart rate], in Heart (PMID 10672977)
- Mazindol promotes the reaction [Cocaine results in increased regulation of heart rate], in Cardiovascular System (PMID 8229755)
- Cocaine results in increased response to oxidative stress, in Neurons, Stem Cells (PMID 16956698)
- Cocaine results in decreased social behavior (PMID 23800218)
- Cocaine results in increased vasoconstriction, in Coronary Vessels (PMID 1543310, 1607544, 1906905)
- Cocaine results in increased vasoconstriction, in Uterus (PMID 7631697)
- Cocaine results in increased vasoconstriction, in Cardiovascular System (PMID 8944401)
- Cocaine results in increased vasoconstriction, in Cerebral Cortex (PMID 10815846, 9459471)
- Cocaine results in increased vasoconstriction (PMID 15313520)
- Nitroglycerin inhibits the reaction [Cocaine results in increased vasoconstriction], in Coronary Vessels (PMID 1906905)
- Cocaine affects the reaction [Ethanol results in increased vasodilation], in Coronary Vessels (PMID 7763124)
- Cocaine results in increased vasodilation, in Cardiovascular System (PMID 12044126)
